EC 7.5.2.12: ABC-type L-arabinose transporter

Reaction catalysed:
- L-arabinose(out) + ATP + H2O = L-arabinose(in) + ADP + phosphate + H(+)
Other names: L-arabinose ABC transporter; L-arabinose transporting ATPase
Comments:
- ATP-binding cassette (ABC) type transporter, characterized by the presence of two similar ATP-binding domains/proteins and two integral membrane domains/proteins.
- A bacterial enzyme that interacts with an extracytoplasmic substrate binding protein and mediates the high-affinity uptake of L-arabinose.
Class: Translocases (EC 7.-.-.-) > Catalysing the translocation carbohydrates and their derivatives (EC 7.5.-.-) > Linked to the hydrolysis of a nucleoside triphosphate (EC 7.5.2.-)
Rhea reactions: L-arabinose(out) + ATP + H2O = L-arabinose(in) + ADP + phosphate + H(+) (RHEA:30007)

Swiss-Prot proteins (42 in 37 organisms):
- Azospirillum brasilense: araG (Q1JUP7)
- Burkholderia ambifaria (strain ATCC BAA-244 / DSM 16087 / CCUG 44356 / LMG 19182 / AMMD) (Burkholderia cepacia (strain AMMD)): araG1 (Q0BIE1), araG2 (Q0B5V4)
- Burkholderia cenocepacia (strain HI2424): araG1 (A0K4E8), araG2 (A0B3Z7)
- Burkholderia lata (strain ATCC 17760 / DSM 23089 / LMG 22485 / NCIMB 9086 / R18194 / 383): araG1 (Q39JR1), araG2 (Q39BJ8)
- Burkholderia mallei (strain ATCC 23344): araG (Q62GY9)
- Burkholderia orbicola (strain AU 1054): araG1 (Q1BZA2), araG2 (Q1BJW2)
- Burkholderia pseudomallei (strain 1710b): araG (Q3JNJ9)
- Burkholderia pseudomallei (strain K96243): araG (Q63QQ7)
- Burkholderia thailandensis (strain ATCC 700388 / DSM 13276 / CCUG 48851 / CIP 106301 / E264): araG1 (Q2SZC2), araG2 (Q2T4S8)
- Chromohalobacter israelensis (strain ATCC BAA-138 / DSM 3043 / CIP 106854 / NCIMB 13768 / 1H11) (Chromohalobacter salexigens): araG (Q1QYT1)
- Escherichia coli (strain K12): araG (P0AAF3)
- Escherichia coli (strain UTI89 / UPEC): araG (Q1RAN8)
- Escherichia coli O157:H7: araG (P0AAF5)
- Escherichia coli O6:H1 (strain CFT073 / ATCC 700928 / UPEC): araG (P0AAF4)
- Escherichia coli O6:K15:H31 (strain 536 / UPEC): araG (Q0TGT7)
- Geobacillus stearothermophilus (Bacillus stearothermophilus): araG (Q9S472)
- Halalkalibacterium halodurans (strain ATCC BAA-125 / DSM 18197 / FERM 7344 / JCM 9153 / C-125) (Bacillus halodurans): araG (Q9K7C3)
- Mannheimia succiniciproducens (strain KCTC 0769BP / MBEL55E): araG (Q65WJ1)
- Paraburkholderia xenovorans (strain LB400): araG (Q13U53)
- Pectobacterium atrosepticum (strain SCRI 1043 / ATCC BAA-672) (Erwinia carotovora subsp. atroseptica): araG (Q6D4W8)
- Pseudomonas fluorescens (strain Pf0-1): araG (Q3K8M7)
- Pseudomonas savastanoi pv. phaseolicola (strain 1448A / Race 6) (Pseudomonas syringae pv. phaseolicola (strain 1448A / Race 6)): araG (Q48IS7)
- Pseudomonas syringae pv. syringae (strain B728a): araG (Q4ZTW1)
- Pseudomonas syringae pv. tomato (strain ATCC BAA-871 / DC3000): araG (Q882I8)
- Ralstonia nicotianae (strain ATCC BAA-1114 / GMI1000) (Ralstonia solanacearum): araG (Q8XVS2)
- Rhizobium etli (strain ATCC 51251 / DSM 11541 / JCM 21823 / NBRC 15573 / CFN 42): araG (Q2K3Y7)
- Rhizobium johnstonii (strain DSM 114642 / LMG 32736 / 3841) (Rhizobium leguminosarum bv. viciae): araG (Q1MBG4)
- Rhizobium meliloti (strain 1021) (Ensifer meliloti) (Sinorhizobium meliloti): araG (Q92W56)
- Shigella boydii serotype 4 (strain Sb227): araG (Q322L1)
- Shigella dysenteriae serotype 1 (strain Sd197): araG (Q32HC7)
- Shigella flexneri: araG (Q83KP2)
- Shigella sonnei (strain Ss046): araG (Q3Z2S7)
- Vibrio parahaemolyticus serotype O3:K6 (strain RIMD 2210633): araG (Q87FK7)
- Yersinia pestis: araG (Q0WER5)
- Yersinia pestis bv. Antiqua (strain Antiqua): araG (Q1C7J0)
- Yersinia pestis bv. Antiqua (strain Nepal516): araG (Q1CIX6)
- Yersinia pseudotuberculosis serotype I (strain IP32953): araG (Q66AF5)
